One subsystem of Lesiczka2024 - Genome-scale Metabolic Model Midichloria mitochondrii (BioModels MODEL2404170001), a genome-scale metabolic model of Candidatus Midichloria mitochondrii: 5 reactions and 2 genes.
The model assigns no subsystems; reactions are grouped by the KEGG pathway of their KEGG reaction, so a group may be only a fragment of its pathway.

reaction | equation | compartment | EC | gene rule | PMID
Hydroxybenzoate octaprenyltransferase | 4-Hydroxybenzoate + All-trans-Octaprenyl diphosphate → 3-Octaprenyl-4-hydroxybenzoate + Diphosphate | cytosol | 2.5.1.39 | - | -
Octaprenyl-hydroxybenzoate decarboxylase | 3-Octaprenyl-4-hydroxybenzoate + H+ → 2-Octaprenylphenol + CO2 | cytosol | 4.1.1.98 | - | -
Isochorismate synthase | Chorismate ⇌ Isochorismate | cytosol | 5.4.4.2 | - | -
Tyrosine transaminase | 2-Oxoglutarate + L-Tyrosine ⇌ 3-(4-Hydroxyphenyl)pyruvate + L-Glutamate | cytosol | 2.6.1.1, 2.6.1.5, 2.6.1.57, 2.6.1.9 | Ir9_Mm_00324 or Ir9_Mm_00897 | -
Tyrosine transaminase  irreversible | 3-(4-Hydroxyphenyl)pyruvate + L-Glutamate → 2-Oxoglutarate + L-Tyrosine | cytosol | 2.6.1.1, 2.6.1.5, 2.6.1.57, 2.6.1.9 | Ir9_Mm_00324 | -

Subsystem: Ubiquinone and other terpenoid-quinone biosynthesis